Pathway: glycogen biosynthesis
Organism: Elusimicrobium minutum (strain Pei191)

Class: Glycan biosynthesis

Member: Glycogen synthase, gene glgA (Emin_1221), UniProt B2KE25, EC 2.4.1.21
  [(1->4)-alpha-D-glucosyl](n) + ADP-alpha-D-glucose = [(1->4)-alpha-D-glucosyl](n+1) + ADP + H(+) [RHEA:18189]
  Function: Synthesizes alpha-1,4-glucan chains using ADP-glucose.
  Evidence for the pathway: by sequence model
